# Hcn4 (hyperpolarization-activated, cyclic nucleotide-gated K+ 4)

Organism: Mus musculus
Source: PhosphoSitePlus regulatory sites

Modified sites with a known effect (5):
- Y554 phosphorylation: TRQRIHDyYEHRYQG | function: activity, induced | note: Y476F mutation in Hcn2 and Y554F mutation in Hcn4, abolishes the effect of PP2 on activation. | PMID 16079136
- T1153 phosphorylation: HVTLPRKtSSGSLPP | function: activity, induced | note: required for PKA to shift the voltage dependence of HCN4 | PMID 20713547
- S1154 phosphorylation: VTLPRKTsSGSLPPP | function: activity, induced | note: required for PKA to shift the voltage dependence of HCN4 | PMID 20713547
- S1155 phosphorylation: TLPRKTSsGSLPPPL | function: activity, induced | note: required for PKA to shift the voltage dependence of HCN4 | PMID 20713547
- S1157 phosphorylation: PRKTSSGsLPPPLSL | function: activity, induced | note: required for PKA to shift the voltage dependence of HCN4 | PMID 20713547

Protein type: Channel, cation; Membrane protein, integral; Membrane protein, multi-pass
UniProt: O70507
